Organism: Homo sapiens
Type: enzyme
EC: 2.7.8.15
Location: Endoplasmic reticulum membrane; Multi-pass membrane protein
General function: Involved in phospho-N-acetylmuramoyl-pentapeptide-transferase activity
Specific function: Catalyzes the initial step in the synthesis of dolichol-P-P-oligosaccharides.
Domains: Glycos_transf_4 (PF00953)

## Reactions
Uridine diphosphate-N-acetylglucosamine + Dolichol-20 = Uridine 5'-monophosphate + N-acetyl-D-glucosaminyl-diphosphodolichol (experimental data)
Uridine diphosphate-N-acetylglucosamine + Dolichol-20 = Uridine 5'-monophosphate + N-Acetyl-D-glucosaminyldiphosphodolichol (experimental data; R05969)

## Associated metabolites
Dolichol-20; Uridine 5'-monophosphate; Uridine diphosphate-N-acetylglucosamine; N-Acetyl-D-glucosaminyldiphosphodolichol; Dolichol phosphate

## Pathways
N-Glycan biosynthesis (map00510); protein glycosylation

## Gene Ontology
Biological process: dolichol biosynthetic process; dolichol-linked oligosaccharide biosynthetic process; post-translational protein modification; protein N-linked glycosylation via asparagine; protein oligomerization; UDP-N-acetylglucosamine metabolic process
Cellular component: integral to endoplasmic reticulum membrane
Component: intrinsic to membrane; integral to membrane; membrane part; cell part
Function: phospho-n-acetylmuramoyl-pentapeptide-transferase activity; transferase activity; transferase activity, transferring phosphorus-containing groups; catalytic activity; phosphotransferase activity, for other substituted phosphate groups
Molecular function: phospho-N-acetylmuramoyl-pentapeptide-transferase activity; UDP-N-acetylglucosamine-dolichyl-phosphate N-acetylglucosaminephosphotransferase activity; transferase activity, transferring glycosyl groups

## References
PMID 15489334, PMID 16959974, PMID 9451016, PMID 12872255

Protein: UDP-N-acetylglucosamine--dolichyl-phosphate N-acetylglucosaminephosphotransferase (gene DPAGT1, UniProt Q9H3H5, HMDBP01096, locus 11q23.3); also called G1PT, GPT, GlcNAc-1-P transferase, N-acetylglucosamine-1-phosphate transferase